Candidate Homo sapiens genes, from OCR of the figure and alias matching: MDM2, CDKN2A, CDK4

Caption: Overview of MDM2 and CDK4 pathway regulation. One of the main roles of MDM2 is through its direct binding and inhibition of TP53-mediated activation of cell cycle arrest and apoptosis. Nutlins inhibit MDM2-TP53. Active CDK4 in complex with D-type cyclins (CCNDs) hyper-phosphorylates Rb causing release of E2F to promote cell proliferation. MDM2: Mouse double minute 2 homolog; CDK4: Cyclin Dependent Kinase 4; TP53: tumor protein 53; CCNDs: D-type cyclins; Rb: Retinoblastoma protein; E2F: family of transcription factors; CDKN2A gen: cyclin-dependent kinase inhibitor 2A p16INKAa: cyclin-dependent kinase inhibitor 2A protein; p14ARF: ARF tumor suppressor (alternate reading frame protein product of the CDKN2A locus)
Paper: Soft Tissue Sarcomas with Chromosomal Alterations in the 12q13-15 Region: Differential Diagnosis and Therapeutic Implications. Javier Lavernia, et al. Cancers (Basel). 2024 Jan;16(2). PMC10814159, F3
Pathway figure: MDM2 and CDK4 pathway regulation
